Pathway: (S)-allantoin degradation
Organism: Dictyostelium discoideum (Social amoeba)

Class: Nitrogen metabolism

Sub-pathway: allantoate from (S)-allantoin
Step 1 of 1: Probable allantoinase 1, gene allB1, UniProt Q54SV3, EC 3.5.2.5
  (S)-allantoin + H2O = allantoate + H(+) [RHEA:17029]
  Cofactors: Zn(2+)
Step 1 of 1: Probable allantoinase 2, gene allB2, UniProt Q55C91, EC 3.5.2.5
  (S)-allantoin + H2O = allantoate + H(+) [RHEA:17029]
  Cofactors: Zn(2+)

Sub-pathway: (S)-ureidoglycolate from allantoate (aminidohydrolase route)
Step 1 of 1: Allantoicase, gene allC, UniProt Q54VL5, EC 3.5.3.4
  allantoate + H2O = (S)-ureidoglycolate + urea [RHEA:11016]
